A KEGG ortholog group

[Functional classification]
  KEGG Orthology (KO) > Not Included in Pathway or Brite > Unclassified: signaling and cellular processes > Signaling proteins

Name of this ortholog: probable RcsB/C two-component-system connector
KEGG ortholog K21975
Symbol: ymgA

[Genes in model organisms]
  Escherichia coli K-12 MG1655: ymgA

[References]
  Tschowri N et al. The BLUF-EAL protein YcgF acts as a direct anti-repressor in a blue-light response of Escherichia coli. Genes Dev 23:522-34 (2009) doi:10.1101/gad.499409
